K5
Human herpesvirus 8 type P (isolate GK18) (HHV-8) (Kaposi's sarcoma-associated herpesvirus), UbiBrowser, known E3 ligase substrates

E3 family: Other

Substrates (8):
- ALCAM: PMID 22199232
- BST2: PMID 22199232
- CD1D: PMID 22199232
- CD86: PMID 22199232
- HLA-B: PMID 22199232
- ICAM1: PMID 22199232
- IFNGR1: PMID 22199232
- PECAM1: PMID 22199232
